Regulator: MED17 (mediator complex subunit 17)
Species: Homo sapiens
Database: CollecTRI2
Regulator class: transcription cofactor
Content: signed links from curated resources and from text mining of abstracts (ExTRI2); counts in brackets are statements of an increase or a decrease

Activated targets (2):
- TP53 (tumor protein p53): ExTRI2; PMID 17536006
- SREBF1 (sterol regulatory element binding transcription factor 1): ExTRI2 (2 up, 0 down); PMID 25437875, 26109499

Targets with no sign in the literature, given a positive sign by the database's default rules (2):
- FASN (fatty acid synthase): ExTRI2; PMID 28223413
- CDKN1A (cyclin dependent kinase inhibitor 1A): ExTRI2; PMID 17612495
